AMP biosynthesis via de novo pathway in Microcystis aeruginosa (strain NIES-843 / IAM M-2473)

Class: Purine metabolism

Sub-pathway: AMP from IMP
Step 1 of 2: Adenylosuccinate synthetase, gene purA (MAE_19610), UniProt B0JXF6, EC 6.3.4.4
  IMP + L-aspartate + GTP = N(6)-(1,2-dicarboxyethyl)-AMP + GDP + phosphate + 2 H(+) [RHEA:15753]
  Cofactors: Mg(2+)
  Location: Cytoplasm
  Function: Plays an important role in the de novo pathway of purine nucleotide biosynthesis. Catalyzes the first committed step in the biosynthesis of AMP from IMP.
  Evidence for the pathway: by sequence model
